Binding to ACE2 leading to lung fibrosis
Homo sapiens pathway, WikiPathways WP5744
Classified as: respiratory system disease pathway; epithelial cell

Molecular Adverse Outcome Pathway for AOP 319, "Binding to ACE2 leading to lung fibrosis". Key Event nodes and the relationships between them are from AOP-Wiki RDF 97191db (2026-08-01); the green pathway nodes are the molecular pathways mapped to each Key Event and approved in the molAOP Builder (snapshot 2026-08-13).

Interactions:
- KE1854: Dysregulation, ACE2 expression and activity -- [Renin Angiotensin System and Bradykinin pathways in COVID-19]
- KE1854: Dysregulation, ACE2 expression and activity -- [Angiotensin II receptor type 1 pathway]
- KE1740: Induced dysregulation of ACE2 -- [ACE inhibitor pathway]
- KE1740: Induced dysregulation of ACE2 leads to KE1752: Increased Angiotensin II
- KE1752: Increased Angiotensin II -- [Renin-angiotensin-aldosterone system (RAAS)]
- KE1752: Increased Angiotensin II leads to KE1851: Binding of agonist, Angiotensin II receptor type 1 receptor (AT1R)
- KE1851: Binding of agonist, Angiotensin II receptor type 1 receptor (AT1R) -- [Renin-angiotensin-aldosterone system (RAAS)]
- KE1851: Binding of agonist, Angiotensin II receptor type 1 receptor (AT1R) -- [Angiotensin II receptor type 1 pathway]
- KE1851: Binding of agonist, Angiotensin II receptor type 1 receptor (AT1R) leads to KE1115: Increase, Reactive oxygen species
- KE1115: Increase, Reactive oxygen species -- [Oxidative stress response]
- KE1115: Increase, Reactive oxygen species -- [Molecular pathway for oxidative stress]
- KE1115: Increase, Reactive oxygen species leads to KE1172: Increased activation, Nuclear factor kappa B (NF-kB)
- KE1172: Increased activation, Nuclear factor kappa B (NF-kB) -- [Interleukin-1 induced activation of NF-kB]
- KE1172: Increased activation, Nuclear factor kappa B (NF-kB) leads to KE1496: Increased, secretion of proinflammatory mediators
- KE1496: Increased, secretion of proinflammatory mediators -- [Overview of proinflammatory and profibrotic mediators]
- KE1496: Increased, secretion of proinflammatory mediators leads to KE68: Increase, Collagen accumulation
- KE68: Increase, Collagen accumulation -- [Lung fibrosis]
- KE68: Increase, Collagen accumulation -- [Type I collagen synthesis in the context of osteogenesis imperfecta]
- KE68: Increase, Collagen accumulation -- [Metabolic pathways of fibroblasts]
- KE68: Increase, Collagen accumulation leads to KE1276: Lung fibrosis
- KE1276: Lung fibrosis -- [Lung fibrosis]

Linked pathways: Lung fibrosis; Interleukin-1 induced activation of NF-kB; Oxidative stress response; Angiotensin II receptor type 1 pathway; ACE inhibitor pathway; Type I collagen synthesis in the context of osteogenesis imperfecta; Metabolic pathways of fibroblasts; Overview of proinflammatory and profibrotic mediators; Renin-angiotensin-aldosterone system (RAAS); Renin Angiotensin System and Bradykinin pathways in COVID-19; Molecular pathway for oxidative stress
Notes on components:
- [Lung fibrosis]: molAOP Builder mapping: low confidence, other connection; assessment relationship=bidirectional, basis=likely, specificity=includes, coverage=minor; approved 2026-08-11T11:45:08.475288
- [Lung fibrosis]: molAOP Builder mapping: high confidence, responsive connection; assessment relationship=responsive, basis=known, specificity=includes, coverage=keysteps; approved 2026-08-10T11:16:07.981379
- [Interleukin-1 induced activation of NF-kB]: molAOP Builder mapping: medium confidence, other connection; assessment relationship=bidirectional, basis=known, specificity=specific, coverage=minor; approved 2026-08-11T12:23:51.674075
- [Oxidative stress response]: molAOP Builder mapping: high confidence, responsive connection; assessment relationship=responsive, basis=known, specificity=includes, coverage=keysteps; approved 2026-07-29T16:51:24.933445
- [Angiotensin II receptor type 1 pathway]: molAOP Builder mapping: medium confidence, causative connection; assessment relationship=causative, basis=likely, specificity=includes, coverage=minor; approved 2026-08-11T12:13:26.543744
- [ACE inhibitor pathway]: molAOP Builder mapping: medium confidence, other connection; assessment relationship=None, basis=None, specificity=None, coverage=None; approved 2026-04-12T16:58:47.951073
- [Angiotensin II receptor type 1 pathway]: molAOP Builder mapping: high confidence, causative connection; assessment relationship=causative, basis=known, specificity=specific, coverage=complete; approved 2026-08-10T07:58:01.316290
- [Type I collagen synthesis in the context of osteogenesis imperfecta]: molAOP Builder mapping: medium confidence, other connection; assessment relationship=bidirectional, basis=likely, specificity=loose, coverage=keysteps; approved 2026-07-29T16:51:24.932694
- [Metabolic pathways of fibroblasts]: molAOP Builder mapping: medium confidence, other connection; assessment relationship=bidirectional, basis=likely, specificity=includes, coverage=minor; approved 2026-07-29T16:51:24.932618
- [Overview of proinflammatory and profibrotic mediators]: molAOP Builder mapping: high confidence, other connection; assessment relationship=bidirectional, basis=known, specificity=includes, coverage=keysteps; approved 2026-08-11T12:15:52.003925
- [Renin-angiotensin-aldosterone system (RAAS)]: molAOP Builder mapping: high confidence, other connection; assessment relationship=bidirectional, basis=known, specificity=specific, coverage=complete; approved 2026-08-10T08:11:46.376605
- [Renin Angiotensin System and Bradykinin pathways in COVID-19]: molAOP Builder mapping: medium confidence, causative connection; assessment relationship=causative, basis=known, specificity=includes, coverage=keysteps; approved 2026-08-11T12:13:37.994033
- [Renin-angiotensin-aldosterone system (RAAS)]: molAOP Builder mapping: high confidence, causative connection; assessment relationship=causative, basis=known, specificity=includes, coverage=keysteps; approved 2026-08-11T12:13:42.926537
- [Molecular pathway for oxidative stress]: molAOP Builder mapping: high confidence, responsive connection; assessment relationship=None, basis=None, specificity=None, coverage=None; approved 2026-03-03T08:48:46.883531
References:
- Martens M et al. (2022) Providing Adverse Outcome Pathways from the AOP-Wiki in a Semantic Web Format to Increase Usability and Accessibility of the Content Appl In Vitro Toxicol. PMID 35388368
- Martens M et al. (2018) Introducing WikiPathways as a Data-Source to Support Adverse Outcome Pathways for Regulatory Risk Assessment of Chemicals and Nanomaterials Front Genet. PMID 30622555